Organism: Xenopus laevis
Source: UbiBrowser, known E3 ligase substrates

Substrates (1):
- pcna.S (proliferating cell nuclear antigen S homeolog): PMID 22199232

E3 family: Other
E3 ubiquitin ligase: dtl-a (denticleless E3 ubiquitin protein ligase homolog S homeolog)
